References for The Pertussis Toxin (PTX) Family (TC 1.C.72)
===========================================================

Beddoe, T., A.W. Paton, J. Le Nours, J. Rossjohn, and J.C. Paton. (2010). Structure, biological functions and applications of the AB5 toxins. Trends. Biochem. Sci. 35: 411-418.
Cherry, J.D. (2007). Historical Perspective on Pertussis and Use of Vaccines to Prevent It. Microbe 2: 139-144.
Gauthier, A., N.A. Thomas, and B.B. Finlay. (2003). Bacterial injection machines. J. Biol. Chem. 278: 25273-25276.
Hazes, B., A. Boodhoo, S.A. Cockle, and R.J. Read. (1996). Crystal structure of the pertussis toxin-ATP complex: a molecular sensor. J. Mol. Biol. 258: 661-671.
Liu, D., H. Guo, W. Zheng, N. Zhang, T. Wang, P. Wang, and X. Ma. (2016). Discovery of the cell-penetrating function of A2 domain derived from LTA subunit of Escherichia coli heat-labile enterotoxin. Appl. Microbiol. Biotechnol. 100: 5079-5088.
Paton A.W., T. Beddoe, C.M. Thorpe, J.C. Whisstock, M.C. Wilce, J. Rossjohn, U.M. Talbot, J.C. Paton. (2006). AB5 subtilase cytotoxin inactivates the endoplasmic reticulum chaperone BiP. Nature. 443: 548-552.
Saitoh M., K. Tanaka1, K. Nishimori1, S. Makino, T. Kanno1, R. Ishihara1, S. Hatama1, R. Kitano, M. Kishima, T. Sameshima, M. Akiba, M. Nakazawa, Y. Yokomizo and I. Uchida1. (2005). The artAB genes encode a putative ADP-ribosyltransferase toxin homologue associated with Salmonella enterica serovar Typhimurium DT104. Microbio. 151: 3089-3096
Stein, P.E., A. Boodhoo, G.D. Armstrong, S.A. Cockle, M.H. Klein, and R.J. Read. (1994). The crystal structure of pertussis toxin. Structure 2: 45-57.
Wehrum, S., L. Siukstaite, D.J. Williamson, T.R. Branson, T. Sych, J. Madl, G.C. Wildsmith, W. Dai, E. Kempmann, J.F. Ross, M. Thomsen, M.E. Webb, W. Römer, and W.B. Turnbull. (2022). Membrane Fusion Mediated by Non-covalent Binding of Re-engineered Cholera Toxin Assemblies to Glycolipids. ACS Synth Biol. [Epub: Ahead of Print]